MNXR206880: reaction in the MetaNetX namespace

Reaction: diglyceride + Sm (D18:1/18:1), Sphingomyelin = N-acylsphingosine + Phosphatidylcholine
Not balanced or not checked.
Compounds:
- diglyceride (MNXM1560580; vmhM:dag_hs), C47H68O5, charge 0, SMILES CCC=CCC=CCC=CCC=CCC=CCC=CCCC(=O)OCC(CO)OC(=O)CCC=CCC=CCC=CCC=CCC=CCC=CCC
- Sm (D18:1/18:1), Sphingomyelin (MNXM1560751; vmhM:sphmyln181181_hs), C41H82N2O6P, charge 1, SMILES CCCCCCCCC=CCCCCCCCC(O)=NC(COP(=O)(O)OCC[N+](C)(C)C)C(O)C=CCCCCCCCCCCCCC
- N-acylsphingosine (MNXM1563937; vmhM:crm_hs), C19H36NO3*, charge 0, SMILES [*]C(=O)N[C@@H](CO)[C@H](O)/C=C/CCCCCCCCCCCCC
- Phosphatidylcholine (MNXM1564056; vmhM:pchol_hs), C10H18NO8P*2, charge 0, SMILES [*]C(=O)OCC(COP(=O)([O-])OCC[N+](C)(C)C)OC([*])=O

The same reaction in each source database:
- VMH SMS7: Phosphatidylcholine + N-acylsphingosine => diglyceride + Sm (D18:1/18:1), Sphingomyelin
